Reaction: Coenzyme A + NAD+ + alpha-Ketovaline <-> CO2 + NADH + 2-Methylpropanoyl-CoA (SABIO-RK)

Homo sapiens: 2-oxoisovalerate dehydrogenase (acylating) (EC 1.2.1.25).
  Coenzyme A + NAD+ + alpha-Ketovaline => CO2 + NADH + 2-Methylpropanoyl-CoA; pH 7.5, 30 °C; concentration(NAD+) 0.0025 M, concentration(alpha-Ketovaline) 0.01 M, kcat/Km(Thiamine diphosphate) 5.033e+06 M^-1 s^-1, concentration(Coenzyme A) 0.00026 M, Km(Thiamine diphosphate) 6.3e-07 ± 1.6e-07 M, concentration(Thiamine diphosphate) 5e-07 to 0.0008 M, kcat 3.167 ± 0.2333 s^-1